Heterchronic control of molting
Caenorhabditis elegans pathway, WikiPathways WP2357
Classified as: regulatory pathway

Under good conditions, C. elegans enters and exits four larval stages before becoming a fertile adult.  Each developmental stage is punctuated with a molt that entails the shedding of the larval cuticle and the generation of a completely new one. It has been shown that each cuticle is unique in its composition. Molting is a carefully timed process that needs to be coordinated with development, new cuticle synthesis, and cuticle shedding. Mutations in a set of genes called heterochronic genes regulates the timing development and the molts and result in precocious or retarded development of parts of the animals that aren't synchronized with the the animals' life stage.

Steps of the pathway:
- lin-4 is linked to LIN-14 (PMID 2702689)
- lin-4 is linked to LIN-28 (PMID 2702689)
- LIN-14 is linked to LIN-29 (PMID 2702689)
- LIN-28 is linked to LIN-29 (PMID 2702689)

Gene products (4): lin-4, lin-28, lin-29, lin-14

Diagram labels: Larval cuticle genes; Larval molt; Cell division; Adult molt; Adult cuticle genes; Cell fusion
References:
- Ambros V (1989) A hierarchy of regulatory genes controls a larva-to-adult developmental switch in C. elegans. Cell. PMID 2702689